NrdR regulon
Corynebacterium glutamicum ATCC 13032, RegPrecise 3

Biological process: Deoxyribonucleotide biosynthesis
Effector: Deoxyribonucleotides
Regulator family: NrdR
Regulator locus tag: cg2112
Regulog: NrdR - Corynebacteriaceae
Regulator type: Transcription factor
Regulation mode: repressor
Size: 3 genes in 1 operons
Method: comparative genomics reconstruction; positions are relative to the first gene's start codon

Regulated operons:
- nrdH-nrdI-nrdE. Sites: TCGCTACATGTGGTGG at -206 (score 4.3); CTACTATATGTAGTGC at -153 (score 4.8); CCACAAAGTATAGTGT at -121 (score 4). Genes: nrdH (cg2789): Glutaredoxin-like protein NrdH, required for reduction of Ribonucleotide reductase class Ib; nrdI (cg2787): Ribonucleotide reduction protein NrdI; nrdE (cg2786): Ribonucleotide reductase of class Ib (aerobic), alpha subunit (EC 1.17.4.1).
